One subsystem of Oliveira2022 - GSM Model of the Xylella fastidiosa’s_iMS508 (BioModels MODEL2205020002), a genome-scale metabolic model of Xylella fastidiosa: 3 reactions and 1 gene.

- L-Isoleucine + 2-Oxoglutarate ⇌ (S)-3-Methyl-2-oxopentanoic acid + L-Glutamate in the cytoplasmic. L-Isoleucine+2-Oxoglutarate<=>(S)-3-Methyl-2-oxopentanoicacid+L-Glutamate (EC 2.6.1.42), encoded by B9J09_RS04695. KEGG R02199.
- L-Valine + 2-Oxoglutarate ⇌ L-Glutamate + 3-Methyl-2-oxobutanoic acid in the cytoplasmic. L-Valine+2-Oxoglutarate<=>3-Methyl-2-oxobutanoicacid+L-Glutamate (EC 2.6.1.42, 2.6.1.6), encoded by B9J09_RS04695. KEGG R01214.
- L-Leucine + 2-Oxoglutarate ⇌ 4-Methyl-2-oxopentanoate + L-Glutamate in the cytoplasmic. L-Leucine+2-Oxoglutarate<=>4-Methyl-2-oxopentanoate+L-Glutamate (EC 2.6.1.42, 2.6.1.67, 2.6.1.6), encoded by B9J09_RS04695. KEGG R01090.

Subsystem: Glucosinolate biosynthesis